Enzyme: Transferred to 4.2.2.1
EC 4.2.99.1
Class: Lyases > Carbon-oxygen lyases > Other carbon-oxygen lyases

## Comment
  Transferred entry: hyaluronate lyase. Now EC 4.2.2.1, hyaluronate lyase

## History
  EC 4.2.99.1 created 1961, deleted 1972
